Methylene chloride (NF)
KEGG drug D02330

[Properties]
- Formula: CH2Cl2
- Exact mass: 83.9534
- Mol weight: 84.93

[Efficacy]
- Pharmaceutic aid (solvent)

[Comment]
- Same as: C02271

[Cross-references]
- CAS: 75-09-2
- PubChem: 7849389
- LigandBox: D02330
- NIKKAJI: J2.389B
